Protoporphyrins
Mus musculus, Comparative Toxicogenomics Database, MeSH D011524

Protoporphyrins results in increased expression of protein:
- Areg, Btc, Ereg (PMID 19267999)
